Kinetic measurements of one enzymatic reaction
Agrobacterium tumefaciens: pterin deaminase (EC 3.5.4.11), codAch2 (B9J8S0). Source: Assignment of pterin deaminase activity to an enzyme of unknown function guided by homology modeling and docking (PMID 23256477).
  - forward direction; recombinant; pH 7.7; Km(Xanthopterin) 4e-05 ± 1e-06 M, kcat 0.46 ± 0.01 s^-1, kcat/Km(Xanthopterin) 1.2e+05 M^-1 s^-1

Reaction: H2O + Xanthopterin <-> NH3 + 2,4,6-Trihydroxypteridine (SABIO-RK)